# ITGAL+ITGB2
Organism: Homo sapiens
Identifier: complex of P05107_P20701

Regulation collected from pathway and interaction resources:
ICAM1 (Intercellular adhesion molecule 1) acts on ITGAL+ITGB2 [CellChatDB, HPMR, ICELLNET; PMID 14507735, 23602662, 10940895, 23418628]
ICAM2 (Intercellular adhesion molecule 2) acts on ITGAL+ITGB2 [CellChatDB, CellPhoneDB, HPMR, ICELLNET; PMID 15023143, 10427988]
DOK1 (Docking protein 1) inhibits ITGAL+ITGB2 [SIGNOR; PMID 19118207]
F11R (Junctional adhesion molecule A) acts on ITGAL+ITGB2 [CellChatDB, CellPhoneDB, ICELLNET; PMID 11812992]
ICAM3 (Intercellular adhesion molecule 3) acts on ITGAL+ITGB2 [CellPhoneDB, ICELLNET; PMID 10427988]
ICAM4 (Intercellular adhesion molecule 4) acts on ITGAL+ITGB2 [CellPhoneDB, ICELLNET; PMID 35922511]
ICAM5 (Intercellular adhesion molecule 5) acts on ITGAL+ITGB2 [ICELLNET; PMID 10741396]
ITGB1BP1 (Integrin beta-1-binding protein 1) inhibits ITGAL+ITGB2 [SIGNOR; PMID 19118207]
RAP1A (Ras-related protein Rap-1A) activates ITGAL+ITGB2 [SIGNOR; PMID 12808052]
RAP1B (Ras-related protein Rap-1b) activates ITGAL+ITGB2 [SIGNOR; PMID 12808052]
TLN1 (Talin-1) activates ITGAL+ITGB2 [SIGNOR; PMID 19118207]

Intercellular roles and location: adhesion, cell adhesion, cell surface, cell surface ligand, extracellular, matrix adhesion, plasma membrane, plasma membrane transmembrane, receptor, transmembrane